Caption: Unsaturated fatty acid biosynthesis begins with the isomerization of trans-2-decenoyl-ACP to cis-3-decenoyl-ACP by FabA. Instead of being reduced, this intermediate is condensed with malonyl-ACP by FabB. The resulting unsaturated β-ketoacyl-ACP is processed analogous to its saturated counterpart until unsaturated C16 and C18 acyl-ACPs are made and incorporated into phospholipids. Unsaturated fatty acid biosynthesis is feedback-inhibited at the transcriptional level by FabR, which exhibits increased repression of transcription of fabA and fabB when bound to enoyl-ACP species , . Expression of a thioesterase cleaves acyl-ACPs to generate FFA. BTE expression preferentially cleaves saturated C12-acyl-ACPs (solid blue arrow) and minorly cleaves unsaturated C12- (dashed blue arrow) and saturated and unsaturated C14-acyl-ACPs, thereby depleting saturated, long chain acyl-ACPs, the key regulatory signal for controlling fatty acid biosynthesis. As a result, flux through the saturated (prior to C10) and unsaturated pathway increases. Inset: the four arrows represent the elongation (FabB/FabF) (dashed arrow) in which the acyl chain represented by R grows by 2 carbons, ketoreduction (FabG), dehydration (FabZ), and enoyl reduction (FabI) reactions that comprise one round of fatty acid elongation and reduction.
Paper: Modulating Membrane Composition Alters Free Fatty Acid Tolerance in Escherichia coli . Rebecca M. Lennen, et al. PLoS One. 2013;8(1):e54031. PMC3549993, F1
Pathway figure: Modulating Membrane Composition Alters Free Fatty Acid Tolerance in Escherichia coli
